Hydrogen Peroxide (part 22 of 23)
Homo sapiens, Comparative Toxicogenomics Database, MeSH D006861

- Hydrogen Peroxide results in increased reactive oxygen species biosynthetic process, in Neurons, Cell Line, Tumor (PMID 29061316, 31306736, 31638783)
- Hydrogen Peroxide results in increased reactive oxygen species biosynthetic process, in Lung, Epithelial Cells, Cell Line (PMID 29486183)
- Hydrogen Peroxide results in increased reactive oxygen species biosynthetic process, in MCF-7 Cells (PMID 29362861)
- Hydrogen Peroxide results in increased reactive oxygen species biosynthetic process, in Retinal Pigment Epithelium, Cell Line, Transformed (PMID 29687528)
- Hydrogen Peroxide results in increased reactive oxygen species biosynthetic process, in Thyroid Gland, Cell Line, Tumor (PMID 29992683)
- Hydrogen Peroxide results in increased reactive oxygen species biosynthetic process, in Liver, Cell Line, Tumor (PMID 30572915)
- Hydrogen Peroxide results in increased reactive oxygen species biosynthetic process, in THP-1 Cells (PMID 30842373)
- Hydrogen Peroxide results in increased reactive oxygen species biosynthetic process, in Blood Platelets (PMID 30461186)
- Hydrogen Peroxide results in increased reactive oxygen species biosynthetic process, in HEK293 Cells, Intracellular Space (PMID 31112013)
- Hydrogen Peroxide results in increased reactive oxygen species biosynthetic process, in Stomach, Cell Line, Tumor (PMID 31715134)
- Hydrogen Peroxide results in increased reactive oxygen species biosynthetic process, in Eye, Orbit, Fibroblasts, Cells, Cultured (PMID 31705858)
- [Hydrogen Peroxide results in increased reactive oxygen species biosynthetic process] which results in increased abundance of Malondialdehyde, in Neurons, Cell Line, Tumor (PMID 31306736)
- [Hydrogen Peroxide results in increased reactive oxygen species biosynthetic process] which results in increased abundance of Malondialdehyde, in Neurons, Cell Line, Tumor, Mitochondrial Membranes (PMID 31306736)
- [Hydrogen Peroxide results in increased reactive oxygen species biosynthetic process] which results in increased abundance of Reactive Oxygen Species, in Retinal Pigment Epithelium, Cell Line (PMID 31157476)
- [Hydrogen Peroxide results in increased reactive oxygen species biosynthetic process] which results in increased abundance of Reactive Oxygen Species, in Skin, Keratinocytes, Cell Line (PMID 33955754)
- kahweol inhibits the reaction [Hydrogen Peroxide results in increased reactive oxygen species biosynthetic process], in Neurons, Cell Line, Tumor (PMID 31306736)
- kahweol inhibits the reaction [[Hydrogen Peroxide results in increased reactive oxygen species biosynthetic process] which results in increased abundance of Malondialdehyde], in Neurons, Cell Line, Tumor (PMID 31306736)
- kahweol inhibits the reaction [[Hydrogen Peroxide results in increased reactive oxygen species biosynthetic process] which results in increased abundance of Malondialdehyde], in Neurons, Cell Line, Tumor, Mitochondrial Membranes (PMID 31306736)
- luteolin-7-glucoside inhibits the reaction [[Hydrogen Peroxide results in increased reactive oxygen species biosynthetic process] which results in increased abundance of Reactive Oxygen Species], in Retinal Pigment Epithelium, Cell Line (PMID 31157476)
- NFE2L2 protein affects the reaction [polydatin inhibits the reaction [Hydrogen Peroxide results in increased reactive oxygen species biosynthetic process]], in Eye, Orbit, Fibroblasts, Cells, Cultured (PMID 31705858)
- nitroxoline inhibits the reaction [Hydrogen Peroxide results in increased reactive oxygen species biosynthetic process], in Neurons, Cell Line, Tumor (PMID 31638783)
- nobiletin inhibits the reaction [Hydrogen Peroxide results in increased reactive oxygen species biosynthetic process], in Retinal Pigment Epithelium, Cell Line, Transformed (PMID 29687528)
- nothofagin inhibits the reaction [Hydrogen Peroxide results in increased reactive oxygen species biosynthetic process], in Human Umbilical Vein Endothelial Cells (PMID 25655391)
- polydatin inhibits the reaction [Hydrogen Peroxide results in increased reactive oxygen species biosynthetic process], in Eye, Orbit, Fibroblasts, Cells, Cultured (PMID 31705858)
- Polyphenols inhibits the reaction [Hydrogen Peroxide results in increased reactive oxygen species biosynthetic process], in Hep G2 Cells (PMID 30316844)
- [Quercetin co-treated with hyperoside] inhibits the reaction [Hydrogen Peroxide results in increased reactive oxygen species biosynthetic process], in Kidney, Cell Line, Tumor (PMID 24173369)
- Quercetin inhibits the reaction [Amitrole promotes the reaction [Hydrogen Peroxide results in increased reactive oxygen species biosynthetic process]], in Hep G2 Cells (PMID 19723100)
- Quercetin inhibits the reaction [[Buthionine Sulfoximine co-treated with Carmustine co-treated with Amitrole] promotes the reaction [Hydrogen Peroxide results in increased reactive oxygen species biosynthetic process]], in Hep G2 Cells (PMID 19723100)
- Quercetin inhibits the reaction [[Buthionine Sulfoximine co-treated with Carmustine] promotes the reaction [Hydrogen Peroxide results in increased reactive oxygen species biosynthetic process]], in Hep G2 Cells (PMID 19723100)
- Quercetin inhibits the reaction [Hydrogen Peroxide results in increased reactive oxygen species biosynthetic process], in Brain, Cell Line, Tumor (PMID 25108166)
- Quercetin inhibits the reaction [Hydrogen Peroxide results in increased reactive oxygen species biosynthetic process], in Hep G2 Cells (PMID 19723100)
- Quercetin inhibits the reaction [Hydrogen Peroxide results in increased reactive oxygen species biosynthetic process], in HeLa Cells (PMID 19194971)
- Reactive Oxygen Species inhibits the reaction [[Hydrogen Peroxide affects reactive oxygen species biosynthetic process] which results in increased abundance of Reactive Oxygen Species], in Umbilical Cord, Blood, Mesenchymal Stem Cells, Intracellular Space (PMID 31313457)
- Rutin inhibits the reaction [Amitrole promotes the reaction [Hydrogen Peroxide results in increased reactive oxygen species biosynthetic process]], in Hep G2 Cells (PMID 19723100)
- Rutin inhibits the reaction [[Buthionine Sulfoximine co-treated with Carmustine] promotes the reaction [Hydrogen Peroxide results in increased reactive oxygen species biosynthetic process]], in Hep G2 Cells (PMID 19723100)
- Saponins inhibits the reaction [Hydrogen Peroxide results in increased reactive oxygen species biosynthetic process], in Retinal Pigment Epithelium, Cell Line (PMID 29274434)
- YWHAH protein inhibits the reaction [Hydrogen Peroxide results in increased reactive oxygen species biosynthetic process], in Liver, Cell Line, Tumor (PMID 30572915)
- YWHAH protein inhibits the reaction [Hydrogen Peroxide results in increased reactive oxygen species biosynthetic process], in Hep G2 Cells (PMID 30572915)
- [1,4-naphthoquinone affects reactive oxygen species metabolic process] which results in increased abundance of Hydrogen Peroxide, in Endothelial Cells, Cell Line (PMID 31953210)
- 2,2'-(hydroxynitrosohydrazono)bis-ethanamine inhibits the reaction [[alpha-pyrrolidinononanophenone analog affects reactive oxygen species metabolic process] which results in increased abundance of Hydrogen Peroxide], in Neurons, Cell Line, Tumor (PMID 38040126)
- 3-hydroxy-4-prenyl-5-methoxystilbene-2-carboxylic acid inhibits the reaction [Hydrogen Peroxide results in increased reactive oxygen species metabolic process], in Hep G2 Cells (PMID 23535287)
- [4-methyl-7,8-dihydroxycoumarin affects reactive oxygen species metabolic process] which results in decreased abundance of Hydrogen Peroxide, in MCF-7 Cells, Intracellular Space (PMID 18164200)
- 9-phenanthrol inhibits the reaction [[Hydrogen Peroxide affects reactive oxygen species metabolic process] which results in increased abundance of Reactive Oxygen Species], in Human Umbilical Vein Endothelial Cells, Intracellular Space (PMID 28214884)
- acetovanillone inhibits the reaction [[Hydrogen Peroxide affects reactive oxygen species metabolic process] which results in increased abundance of Reactive Oxygen Species], in Human Umbilical Vein Endothelial Cells, Intracellular Space (PMID 28214884)
- Acetylcysteine inhibits the reaction [[alpha-pyrrolidinononanophenone analog affects reactive oxygen species metabolic process] which results in increased abundance of Hydrogen Peroxide], in Neurons, Cell Line, Tumor (PMID 38040126)
- Acetylcysteine inhibits the reaction [[Hydrogen Peroxide affects reactive oxygen species metabolic process] which results in increased abundance of Reactive Oxygen Species], in Retinal Ganglion Cells, Cell Line, Transformed, Intracellular Space (PMID 32980322)
- Acetylcysteine inhibits the reaction [[Hydrogen Peroxide affects reactive oxygen species metabolic process] which results in increased abundance of Reactive Oxygen Species], in Human Umbilical Vein Endothelial Cells (PMID 33131013)
- Acetylcysteine inhibits the reaction [[Hydrogen Peroxide affects reactive oxygen species metabolic process] which results in increased abundance of Reactive Oxygen Species], in HEK293 Cells (PMID 33360347)
- Acetylcysteine inhibits the reaction [[Hydrogen Peroxide affects reactive oxygen species metabolic process] which results in increased abundance of Reactive Oxygen Species], in Ureter, Cell Line, Intracellular Space (PMID 35279910)
- Acetylcysteine inhibits the reaction [[Hydrogen Peroxide affects reactive oxygen species metabolic process] which results in increased abundance of Reactive Oxygen Species], in Blood, Cell Line, Tumor (PMID 38042493)
- [alpha-pyrrolidinononanophenone affects reactive oxygen species metabolic process] which results in increased abundance of Hydrogen Peroxide, in Neurons, Cell Line, Tumor (PMID 38040126)
- [alpha-pyrrolidinononanophenone analog affects reactive oxygen species metabolic process] which results in increased abundance of Hydrogen Peroxide, in Neurons, Cell Line, Tumor (PMID 38040126)
- alpha-Tocopherol inhibits the reaction [[Hydrogen Peroxide affects reactive oxygen species metabolic process] which results in increased abundance of Malondialdehyde], in HaCaT Cells, Intracellular Space (PMID 36058301)
- alpha-Tocopherol inhibits the reaction [[Hydrogen Peroxide affects reactive oxygen species metabolic process] which results in increased abundance of Reactive Oxygen Species], in HaCaT Cells, Intracellular Space (PMID 36058301)
- [Aluminum Chloride co-treated with Hydrogen Peroxide] affects reactive oxygen species metabolic process, in Neurons, Cell Line, Tumor (PMID 34774662)
- [[Aluminum Chloride co-treated with Hydrogen Peroxide] affects reactive oxygen species metabolic process] which results in increased abundance of Reactive Oxygen Species, in Neurons, Cell Line, Tumor (PMID 34774662)
- [Antimycin A affects reactive oxygen species metabolic process] which results in increased abundance of Hydrogen Peroxide, in THP-1 Cells, Mitochondria (PMID 32917723)
- Antimycin A inhibits the reaction [[benzo(a)pyrene-1,6-quinone affects reactive oxygen species metabolic process] which results in increased abundance of Hydrogen Peroxide], in Endothelial Cells, Cell Line, Mitochondria (PMID 31953210)
- Antimycin A promotes the reaction [[benzo(a)pyrene-1,6-quinone affects reactive oxygen species metabolic process] which results in increased abundance of Hydrogen Peroxide], in Endothelial Cells, Cell Line (PMID 31953210)
- Ascorbic Acid inhibits the reaction [[Hydrogen Peroxide affects reactive oxygen species metabolic process] which results in increased abundance of Reactive Oxygen Species], in Fibroblasts, Cells, Cultured (PMID 28285367)
- Ascorbic Acid inhibits the reaction [[Hydrogen Peroxide affects reactive oxygen species metabolic process] which results in increased abundance of Reactive Oxygen Species], in A549 Cells, Intracellular Space (PMID 35478211)
- Ascorbic Acid inhibits the reaction [[Hydrogen Peroxide affects reactive oxygen species metabolic process] which results in increased abundance of Reactive Oxygen Species], in Blood, Cell Line, Tumor (PMID 38042493)
- astaxanthine inhibits the reaction [[Hydrogen Peroxide affects reactive oxygen species metabolic process] which results in increased abundance of Reactive Oxygen Species], in Adipose Tissue, Mesenchymal Stem Cells, Cells, Cultured, Intracellular Space (PMID 33212048)
- BECN1 protein affects the reaction [[ferric ammonium citrate results in increased abundance of Iron] promotes the reaction [[Hydrogen Peroxide affects reactive oxygen species metabolic process] which results in increased abundance of Reactive Oxygen Species]], in Endometrium, Stromal Cells, Cells, Cultured, Mitochondria (PMID 34826546)
- [benzo(a)pyrene-1,6-quinone affects reactive oxygen species metabolic process] which results in increased abundance of Hydrogen Peroxide, in Endothelial Cells, Cell Line (PMID 31953210)
- [benzo(a)pyrene-1,6-quinone affects reactive oxygen species metabolic process] which results in increased abundance of Hydrogen Peroxide, in Endothelial Cells, Cell Line, Mitochondria (PMID 31953210)
- [benzo(a)pyrene-3,6-quinone affects reactive oxygen species metabolic process] which results in increased abundance of Hydrogen Peroxide, in Endothelial Cells, Cell Line (PMID 31953210)
- [benzo(a)pyrene-6,12-quinone affects reactive oxygen species metabolic process] which results in increased abundance of Hydrogen Peroxide, in Endothelial Cells, Cell Line (PMID 31953210)
- [Berberine affects reactive oxygen species metabolic process] which results in increased abundance of Hydrogen Peroxide, in Lung, Cell Line, Tumor, Intracellular Space (PMID 36070022)
- [[Cadmium Chloride results in increased abundance of Cadmium] which affects reactive oxygen species metabolic process] which results in increased abundance of Hydrogen Peroxide, in THP-1 Cells, Mitochondria (PMID 32917723)
- CAT protein inhibits the reaction [[Hydrogen Peroxide affects reactive oxygen species metabolic process] which results in increased abundance of Reactive Oxygen Species], in U937 Cells (PMID 37659621)
- chrysin inhibits the reaction [[[Aluminum Chloride co-treated with Hydrogen Peroxide] affects reactive oxygen species metabolic process] which results in increased abundance of Reactive Oxygen Species], in Neurons, Cell Line, Tumor (PMID 34774662)
- chrysin inhibits the reaction [[Hydrogen Peroxide affects reactive oxygen species metabolic process] which results in increased abundance of Reactive Oxygen Species], in Neurons, Cell Line, Tumor (PMID 34774662)
- dendrobine inhibits the reaction [[Hydrogen Peroxide affects reactive oxygen species metabolic process] which results in increased abundance of Malondialdehyde], in HaCaT Cells, Intracellular Space (PMID 36058301)
- dendrobine inhibits the reaction [[Hydrogen Peroxide affects reactive oxygen species metabolic process] which results in increased abundance of Reactive Oxygen Species], in HaCaT Cells, Intracellular Space (PMID 36058301)
- diphenyleneiodonium inhibits the reaction [Hydrogen Peroxide results in increased reactive oxygen species metabolic process], in MCF-7 Cells (PMID 26006730)
- Dithiothreitol inhibits the reaction [[Hydrogen Peroxide affects reactive oxygen species metabolic process] which results in increased abundance of Reactive Oxygen Species], in Human Umbilical Vein Endothelial Cells, Intracellular Space (PMID 28214884)
- eckol inhibits the reaction [Hydrogen Peroxide results in increased reactive oxygen species metabolic process], in HeLa Cells, Mitochondria (PMID 24700636)
- Equol inhibits the reaction [[Hydrogen Peroxide results in increased reactive oxygen species metabolic process] which results in increased abundance of Reactive Oxygen Species], in Periodontal Ligament, Stem Cells, Cells, Cultured (PMID 39743035)
- Ethidium promotes the reaction [[benzo(a)pyrene-1,6-quinone affects reactive oxygen species metabolic process] which results in increased abundance of Hydrogen Peroxide], in Endothelial Cells, Cell Line (PMID 31953210)
- EUK-134 inhibits the reaction [Hydrogen Peroxide results in increased reactive oxygen species metabolic process], in Brain, Cell Line, Tumor (PMID 25005833)
- [ferric ammonium citrate results in increased abundance of Iron] promotes the reaction [[Hydrogen Peroxide affects reactive oxygen species metabolic process] which results in increased abundance of Reactive Oxygen Species], in Endometrium, Stromal Cells, Cells, Cultured, Mitochondria (PMID 34826546)
- formononetin inhibits the reaction [[Hydrogen Peroxide affects reactive oxygen species metabolic process] which results in increased abundance of Reactive Oxygen Species], in Neurons, Cell Line, Tumor, Intracellular Space (PMID 34077701)
- Glutathione inhibits the reaction [[Hydrogen Peroxide affects reactive oxygen species metabolic process] which results in increased abundance of Reactive Oxygen Species], in A549 Cells, Intracellular Space (PMID 35478211)
- [GSK2795039 affects reactive oxygen species metabolic process] which results in decreased abundance of Hydrogen Peroxide, in Lung, Cell Line, Tumor, Intracellular Space (PMID 36070022)
- GSK2795039 inhibits the reaction [[Berberine affects reactive oxygen species metabolic process] which results in increased abundance of Hydrogen Peroxide], in Lung, Cell Line, Tumor, Intracellular Space (PMID 36070022)
- [GYY 4137 results in increased abundance of Hydrogen Sulfide] inhibits the reaction [[Hydrogen Peroxide affects reactive oxygen species metabolic process] which results in increased abundance of Reactive Oxygen Species], in Endothelial Cells, Cell Line (PMID 26422756)
- Hydrogen Peroxide affects reactive oxygen species metabolic process, in Neurons, Cell Line, Tumor, Intracellular Space (PMID 32061760, 34077701)
- Hydrogen Peroxide affects reactive oxygen species metabolic process, in Prostate, Epithelial Cells, Spheroids, Cellular (PMID 32525701)
- Hydrogen Peroxide affects reactive oxygen species metabolic process, in Fibroblasts, Cells, Cultured (PMID 28285367)
- Hydrogen Peroxide affects reactive oxygen species metabolic process, in Endothelial Cells, Cell Line (PMID 26422756)
- Hydrogen Peroxide affects reactive oxygen species metabolic process, in Odontoblasts, Cell Line, Intracellular Space (PMID 33248029)
- Hydrogen Peroxide affects reactive oxygen species metabolic process, in Adipose Tissue, Mesenchymal Stem Cells, Cells, Cultured, Intracellular Space (PMID 33212048)
- Hydrogen Peroxide affects reactive oxygen species metabolic process, in Retinal Ganglion Cells, Cell Line, Transformed, Intracellular Space (PMID 32980322)
- Hydrogen Peroxide affects reactive oxygen species metabolic process, in Dopaminergic Neurons, Cell Line, Tumor, Intracellular Space (PMID 32167238)
- Hydrogen Peroxide affects reactive oxygen species metabolic process, in Blood Platelets (PMID 33662508)
- Hydrogen Peroxide affects reactive oxygen species metabolic process, in HeLa Cells (PMID 33422634)
- Hydrogen Peroxide affects reactive oxygen species metabolic process, in Human Umbilical Vein Endothelial Cells (PMID 33131013)
- Hydrogen Peroxide affects reactive oxygen species metabolic process, in HEK293 Cells (PMID 33360347)
- Hydrogen Peroxide affects reactive oxygen species metabolic process, in THP-1 Cells (PMID 33130239)
- Hydrogen Peroxide affects reactive oxygen species metabolic process, in Caco-2 Cells (PMID 33130239)
- Hydrogen Peroxide affects reactive oxygen species metabolic process, in Hep G2 Cells (PMID 20433247, 33847444, 36336871)
- Hydrogen Peroxide affects reactive oxygen species metabolic process, in Lung, Microvessels, Endothelial Cells, Cells, Cultured (PMID 34369038)
- Hydrogen Peroxide affects reactive oxygen species metabolic process, in Cerebral Cortex, Microvessels, Endothelial Cells, Cell Line, Transformed (PMID 34369038)
- Hydrogen Peroxide affects reactive oxygen species metabolic process, in Human Umbilical Vein Endothelial Cells, Intracellular Space (PMID 28214884, 37648050)
- Hydrogen Peroxide affects reactive oxygen species metabolic process, in THP-1 Cells, Macrophages (PMID 34953976)
- Hydrogen Peroxide affects reactive oxygen species metabolic process, in Endometrium, Stromal Cells, Cells, Cultured, Mitochondria (PMID 34826546)
- Hydrogen Peroxide affects reactive oxygen species metabolic process, in Neurons, Cell Line, Tumor (PMID 34774662)
- Hydrogen Peroxide affects reactive oxygen species metabolic process, in Ureter, Cell Line, Intracellular Space (PMID 35279910)
- Hydrogen Peroxide affects reactive oxygen species metabolic process, in A549 Cells, Intracellular Space (PMID 35478211, 37031912)
- Hydrogen Peroxide affects reactive oxygen species metabolic process, in HaCaT Cells, Intracellular Space (PMID 25855085, 36058301)
- Hydrogen Peroxide affects reactive oxygen species metabolic process, in HCT116 Cells (PMID 32312157)
- Hydrogen Peroxide affects reactive oxygen species metabolic process, in MCF-7 Cells, Intracellular Space (PMID 35457321)
- Hydrogen Peroxide affects reactive oxygen species metabolic process, in Breast, Cell Line, Tumor, Intracellular Space (PMID 35457321)
- Hydrogen Peroxide affects reactive oxygen species metabolic process, in Hepatocytes, Cell Line, Tumor, Intracellular Space (PMID 37031912)
- Hydrogen Peroxide affects reactive oxygen species metabolic process, in Kidney Tubules, Proximal, Cell Line, Transformed, Intracellular Space (PMID 37031912)
- Hydrogen Peroxide affects reactive oxygen species metabolic process, in Blood, Cell Line, Tumor (PMID 38042493)
- Hydrogen Peroxide affects reactive oxygen species metabolic process, in U937 Cells (PMID 37659621)
- Hydrogen Peroxide affects reactive oxygen species metabolic process, in HaCaT Cells (PMID 36336871)
- Hydrogen Peroxide affects reactive oxygen species metabolic process, in A549 Cells (PMID 37850667)
- Hydrogen Peroxide affects reactive oxygen species metabolic process, in Trophoblasts, Cell Line (PMID 38574953)
- Hydrogen Peroxide affects reactive oxygen species metabolic process, in Brain, Cell Line, Tumor (PMID 38325586)
- [Hydrogen Peroxide affects reactive oxygen species metabolic process] which results in increased abundance of Hydrogen Peroxide, in MCF-7 Cells, Intracellular Space (PMID 35457321)
- [Hydrogen Peroxide affects reactive oxygen species metabolic process] which results in increased abundance of Malondialdehyde, in HaCaT Cells, Intracellular Space (PMID 36058301)
- [Hydrogen Peroxide affects reactive oxygen species metabolic process] which results in increased abundance of Reactive Oxygen Species, in Neurons, Cell Line, Tumor, Intracellular Space (PMID 32061760, 34077701)
- [Hydrogen Peroxide affects reactive oxygen species metabolic process] which results in increased abundance of Reactive Oxygen Species, in Prostate, Epithelial Cells, Spheroids, Cellular (PMID 32525701)
- [Hydrogen Peroxide affects reactive oxygen species metabolic process] which results in increased abundance of Reactive Oxygen Species, in Fibroblasts, Cells, Cultured (PMID 28285367)
- [Hydrogen Peroxide affects reactive oxygen species metabolic process] which results in increased abundance of Reactive Oxygen Species, in Endothelial Cells, Cell Line (PMID 26422756)
- [Hydrogen Peroxide affects reactive oxygen species metabolic process] which results in increased abundance of Reactive Oxygen Species, in Odontoblasts, Cell Line, Intracellular Space (PMID 33248029)
- [Hydrogen Peroxide affects reactive oxygen species metabolic process] which results in increased abundance of Reactive Oxygen Species, in Adipose Tissue, Mesenchymal Stem Cells, Cells, Cultured, Intracellular Space (PMID 33212048)
- [Hydrogen Peroxide affects reactive oxygen species metabolic process] which results in increased abundance of Reactive Oxygen Species, in Retinal Ganglion Cells, Cell Line, Transformed, Intracellular Space (PMID 32980322)
- [Hydrogen Peroxide affects reactive oxygen species metabolic process] which results in increased abundance of Reactive Oxygen Species, in Dopaminergic Neurons, Cell Line, Tumor, Intracellular Space (PMID 32167238)
- [Hydrogen Peroxide affects reactive oxygen species metabolic process] which results in increased abundance of Reactive Oxygen Species, in Blood Platelets (PMID 33662508)
- [Hydrogen Peroxide affects reactive oxygen species metabolic process] which results in increased abundance of Reactive Oxygen Species, in HeLa Cells (PMID 33422634)
- [Hydrogen Peroxide affects reactive oxygen species metabolic process] which results in increased abundance of Reactive Oxygen Species, in Human Umbilical Vein Endothelial Cells (PMID 33131013)
- [Hydrogen Peroxide affects reactive oxygen species metabolic process] which results in increased abundance of Reactive Oxygen Species, in HEK293 Cells (PMID 33360347)
- [Hydrogen Peroxide affects reactive oxygen species metabolic process] which results in increased abundance of Reactive Oxygen Species, in THP-1 Cells (PMID 33130239)
- [Hydrogen Peroxide affects reactive oxygen species metabolic process] which results in increased abundance of Reactive Oxygen Species, in Caco-2 Cells (PMID 33130239)
- [Hydrogen Peroxide affects reactive oxygen species metabolic process] which results in increased abundance of Reactive Oxygen Species, in Hep G2 Cells (PMID 20433247, 33847444, 36336871)
- [Hydrogen Peroxide affects reactive oxygen species metabolic process] which results in increased abundance of Reactive Oxygen Species, in Lung, Microvessels, Endothelial Cells, Cells, Cultured (PMID 34369038)
- [Hydrogen Peroxide affects reactive oxygen species metabolic process] which results in increased abundance of Reactive Oxygen Species, in Cerebral Cortex, Microvessels, Endothelial Cells, Cell Line, Transformed (PMID 34369038)
- [Hydrogen Peroxide affects reactive oxygen species metabolic process] which results in increased abundance of Reactive Oxygen Species, in Human Umbilical Vein Endothelial Cells, Intracellular Space (PMID 28214884, 37648050)
- [Hydrogen Peroxide affects reactive oxygen species metabolic process] which results in increased abundance of Reactive Oxygen Species, in THP-1 Cells, Macrophages (PMID 34953976)
- [Hydrogen Peroxide affects reactive oxygen species metabolic process] which results in increased abundance of Reactive Oxygen Species, in Endometrium, Stromal Cells, Cells, Cultured, Mitochondria (PMID 34826546)
- [Hydrogen Peroxide affects reactive oxygen species metabolic process] which results in increased abundance of Reactive Oxygen Species, in Neurons, Cell Line, Tumor (PMID 34774662)
- [Hydrogen Peroxide affects reactive oxygen species metabolic process] which results in increased abundance of Reactive Oxygen Species, in Ureter, Cell Line, Intracellular Space (PMID 35279910)
- [Hydrogen Peroxide affects reactive oxygen species metabolic process] which results in increased abundance of Reactive Oxygen Species, in A549 Cells, Intracellular Space (PMID 35478211, 37031912)
- [Hydrogen Peroxide affects reactive oxygen species metabolic process] which results in increased abundance of Reactive Oxygen Species, in HaCaT Cells, Intracellular Space (PMID 25855085, 36058301)
- [Hydrogen Peroxide affects reactive oxygen species metabolic process] which results in increased abundance of Reactive Oxygen Species, in HCT116 Cells (PMID 32312157)
- [Hydrogen Peroxide affects reactive oxygen species metabolic process] which results in increased abundance of Reactive Oxygen Species, in Breast, Cell Line, Tumor, Intracellular Space (PMID 35457321)
- [Hydrogen Peroxide affects reactive oxygen species metabolic process] which results in increased abundance of Reactive Oxygen Species, in Hepatocytes, Cell Line, Tumor, Intracellular Space (PMID 37031912)
- [Hydrogen Peroxide affects reactive oxygen species metabolic process] which results in increased abundance of Reactive Oxygen Species, in Kidney Tubules, Proximal, Cell Line, Transformed, Intracellular Space (PMID 37031912)
- [Hydrogen Peroxide affects reactive oxygen species metabolic process] which results in increased abundance of Reactive Oxygen Species, in Blood, Cell Line, Tumor (PMID 38042493)
- [Hydrogen Peroxide affects reactive oxygen species metabolic process] which results in increased abundance of Reactive Oxygen Species, in U937 Cells (PMID 37659621)
- [Hydrogen Peroxide affects reactive oxygen species metabolic process] which results in increased abundance of Reactive Oxygen Species, in HaCaT Cells (PMID 36336871)
- [Hydrogen Peroxide affects reactive oxygen species metabolic process] which results in increased abundance of Reactive Oxygen Species, in A549 Cells (PMID 37850667)
- [Hydrogen Peroxide affects reactive oxygen species metabolic process] which results in increased abundance of Reactive Oxygen Species, in Trophoblasts, Cell Line (PMID 38574953)
